Pathway: L-tryptophan biosynthesis
Organism: Bacillus cereus (strain ATCC 14579 / DSM 31 / CCUG 7414 / JCM 2152 / NBRC 15305 / NCIMB 9373 / NCTC 2599 / NRRL B-3711)

Class: Amino-acid biosynthesis

Sub-pathway: L-tryptophan from chorismate
Step 2 of 5: Anthranilate phosphoribosyltransferase, gene trpD (BC_1234), UniProt Q81GG8, EC 2.4.2.18
  N-(5-phospho-beta-D-ribosyl)anthranilate + diphosphate = 5-phospho-alpha-D-ribose 1-diphosphate + anthranilate [RHEA:11768]
  Cofactors: Mg(2+)
  Evidence for the pathway: by sequence model
Step 3 of 5: N-(5'-phosphoribosyl)anthranilate isomerase, gene trpF (BC_1236), UniProt Q81GG6, EC 5.3.1.24
  N-(5-phospho-beta-D-ribosyl)anthranilate = 1-(2-carboxyphenylamino)-1-deoxy-D-ribulose 5-phosphate [RHEA:21540]
  Evidence for the pathway: by sequence model
Step 4 of 5: Indole-3-glycerol phosphate synthase, gene trpC (BC_1235), UniProt Q81GG7, EC 4.1.1.48
  1-(2-carboxyphenylamino)-1-deoxy-D-ribulose 5-phosphate + H(+) = (1S,2R)-1-C-(indol-3-yl)glycerol 3-phosphate + CO2 + H2O [RHEA:23476]
  Evidence for the pathway: by sequence model
Step 5 of 5: Tryptophan synthase alpha chain, gene trpA (BC_1238), UniProt Q81GG4, EC 4.2.1.20
  (1S,2R)-1-C-(indol-3-yl)glycerol 3-phosphate + L-serine = D-glyceraldehyde 3-phosphate + L-tryptophan + H2O [RHEA:10532]
  Function: The alpha subunit is responsible for the aldol cleavage of indoleglycerol phosphate to indole and glyceraldehyde 3-phosphate.
  Evidence for the pathway: by sequence model
Step 5 of 5: Tryptophan synthase beta chain, gene trpB (BC_1237), UniProt Q81GG5, EC 4.2.1.20
  (1S,2R)-1-C-(indol-3-yl)glycerol 3-phosphate + L-serine = D-glyceraldehyde 3-phosphate + L-tryptophan + H2O [RHEA:10532]
  Cofactors: pyridoxal 5'-phosphate
  Function: The beta subunit is responsible for the synthesis of L-tryptophan from indole and L-serine.
  Evidence for the pathway: by sequence model
